EC 4.4.1.36, hercynylcysteine S-oxide lyase (SABIO-RK enzyme)
Class: Lyases > Carbon-sulfur lyases > Carbon-sulfur lyases

Reactions measured:
- Reduced acceptor + S-(Hercyn-2-yl)-L-cysteine S-oxide <-> Pyruvate + NH3 + Acceptor + Ergothioneine